One subsystem of Curated model of A. baumannii ATCC 19606 (BioModels MODEL2406250005), a genome-scale metabolic model of Acinetobacter baumannii ATCC 19606 = CIP 70.34 = JCM 6841: 267 reactions and 248 genes (part 2 of 3).

reaction | equation | compartment | EC | gene rule | PMID
Dipeptide transport via ABC system (gly-asn) | H2O [cytosol_0] + ATP [cytosol_0] + gly-asn-L [extracellular_0] → ADP [cytosol_0] + Phosphate [cytosol_0] + H+ [cytosol_0] + gly-asn-L [cytosol_0] | several | 3.A.1.5.- | HMPREF0010_00771 or HMPREF0010_00770 or HMPREF0010_02965 or HMPREF0010_00767 | -
cadmium transport out via ABC system | H2O [cytosol_0] + ATP [cytosol_0] + Cd2+ [cytosol_0] → ADP [cytosol_0] + Phosphate [cytosol_0] + H+ [cytosol_0] + Cd2+ [extracellular_0] | several | 3.6.3.3, 3.6.3.46, 3.A.3.-.- | HMPREF0010_03635 | -
cadminum transport out via antiport | H+ [extracellular_0] + K+ [extracellular_0] + Cd2+ [cytosol_0] ⇌ H+ [cytosol_0] + K+ [cytosol_0] + Cd2+ [extracellular_0] | several | - | HMPREF0010_02497 or HMPREF0010_02951 or HMPREF0010_03680 | -
cytosine transport in via proton symport | H+ [extracellular_0] + Cytosine [extracellular_0] ⇌ H+ [cytosol_0] + Cytosine [cytosol_0] | several | - | HMPREF0010_01049 or HMPREF0010_00862 | -
L-methionine S-oxide transport via ABC system | H2O [cytosol_0] + ATP [cytosol_0] + L-Methionine S-oxide [extracellular_0] → ADP [cytosol_0] + Phosphate [cytosol_0] + H+ [cytosol_0] + L-Methionine S-oxide [cytosol_0] | several | - | (HMPREF0010_00153 or HMPREF0010_00893 or HMPREF0010_00892 or HMPREF0010_03008) and (HMPREF0010_00895 or HMPREF0010_00151) and Unknown75 | -
cysteate transport via ABC system | H2O [cytosol_0] + ATP [cytosol_0] + L-Cysteate [extracellular_0] → ADP [cytosol_0] + Phosphate [cytosol_0] + H+ [cytosol_0] + L-Cysteate [cytosol_0] | several | - | (HMPREF0010_03359 or HMPREF0010_03358) and HMPREF0010_03361 and HMPREF0010_03362 | -
Mercury (Hg+2) ABC transporter | H2O [cytosol_0] + ATP [cytosol_0] + Hg2+ [cytosol_0] → ADP [cytosol_0] + Phosphate [cytosol_0] + H+ [cytosol_0] + Hg2+ [extracellular_0] | several | - | HMPREF0010_03635 | -
Ferrichrome ABC transport | H2O [cytosol_0] + ATP [cytosol_0] + Ferrichrome [extracellular_0] → ADP [cytosol_0] + Phosphate [cytosol_0] + H+ [cytosol_0] + Ferrichrome [cytosol_0] | several | - | HMPREF0010_02300 and Unknown79 and HMPREF0010_02297 | -
butanesulfonate transport via ABC system | H2O [cytosol_0] + ATP [cytosol_0] + butanesulfonate [extracellular_0] → ADP [cytosol_0] + Phosphate [cytosol_0] + H+ [cytosol_0] + butanesulfonate [cytosol_0] | several | - | (HMPREF0010_03359 or HMPREF0010_03358) and HMPREF0010_03361 and HMPREF0010_03362 | -
L-lactate reversible transport via proton symport | H+ [extracellular_0] + L-Lactate [extracellular_0] ⇌ H+ [cytosol_0] + L-Lactate [cytosol_0] | several | - | HMPREF0010_03270 | -
Hexadecanoate transport via proton symport | H+ [extracellular_0] + Palmitate [extracellular_0] ⇌ H+ [cytosol_0] + Palmitate [cytosol_0] | several | - | HMPREF0010_01196 | -
Dipeptide transport via ABC system (ala-gly) | H2O [cytosol_0] + ATP [cytosol_0] + L-alanylglycine [extracellular_0] → ADP [cytosol_0] + Phosphate [cytosol_0] + H+ [cytosol_0] + L-alanylglycine [cytosol_0] | several | 3.6.3.23, 3.A.1.5.- | HMPREF0010_00771 or HMPREF0010_00770 or HMPREF0010_02965 or HMPREF0010_00767 | -
MOPS transport via ABC system | H2O [cytosol_0] + ATP [cytosol_0] + MOPS [extracellular_0] → ADP [cytosol_0] + Phosphate [cytosol_0] + H+ [cytosol_0] + MOPS [cytosol_0] | several | - | (HMPREF0010_03359 or HMPREF0010_03358) and HMPREF0010_03361 and HMPREF0010_03362 | -
Cob(1)alamin transport via ABC system | H2O [cytosol_0] + ATP [cytosol_0] + Cbl [extracellular_0] → ADP [cytosol_0] + Phosphate [cytosol_0] + H+ [cytosol_0] + Cbl [cytosol_0] | several | 3.6.3.33 | HMPREF0010_02747 and Unknown88 and HMPREF0010_00546 and HMPREF0010_00545 | -
Thiamine transport in via proton symport | H+ [extracellular_0] + Thiamin [extracellular_0] ⇌ H+ [cytosol_0] + Thiamin [cytosol_0] | several | - | HMPREF0010_01049 or HMPREF0010_00862 | -
L-tryptophan transport in via proton symport | L-Tryptophan [extracellular_0] + H+ [extracellular_0] ⇌ L-Tryptophan [cytosol_0] + H+ [cytosol_0] | several | 2.A.3.1.- | HMPREF0010_02255 or HMPREF0010_03424 or HMPREF0010_02856 | -
L-tryptophan reversible transport via proton symport (periplasm) | L-Tryptophan [periplasm_0] + H+ [periplasm_0] ⇌ L-Tryptophan [cytosol_0] + H+ [cytosol_0] | several | 2.A.3.1.- | HMPREF0010_00143 or HMPREF0010_03424 | -
nitrate transport in via proton symport | H+ [extracellular_0] + Nitrate [extracellular_0] ⇌ H+ [cytosol_0] + Nitrate [cytosol_0] | several | - | HMPREF0010_02351 or HMPREF0010_02351 or HMPREF0010_00491 or HMPREF0010_00521 or HMPREF0010_00538 | -
Nitrate reductase (Menaquinol-8) | 2 H+ [cytosol_0] + Nitrate [cytosol_0] + Menaquinol 8 [cytosol_0] ⇌ H2O [cytosol_0] + 2 H+ [extracellular_0] + Nitrite [cytosol_0] + Menaquinone 8 [cytosol_0] | several | - | HMPREF0010_00316 or HMPREF0010_00315 or HMPREF0010_00317 | -
nitrite transport in via proton symport | H+ [extracellular_0] + Nitrite [extracellular_0] ⇌ H+ [cytosol_0] + Nitrite [cytosol_0] | several | - | HMPREF0010_02351 or HMPREF0010_02351 or HMPREF0010_00491 or HMPREF0010_00521 or HMPREF0010_00538 | -
DsbA protein reoxidation reaction (anaerobic) | 2 H+ [cytosol_0] + periplasmic protein disulfide isomerase I (reduced) [periplasm_0] + Menaquinone 8 [cytosol_0] → periplasmic protein disulfide isomerase I (oxidized) [periplasm_0] + Menaquinol 8 [cytosol_0] | several | - | HMPREF0010_03351 and HMPREF0010_03467 | -
cytochrome oxidase bd (menaquinol-8: 2 protons) | 0.5 O2 [cytosol_0] + 2 H+ [cytosol_0] + Menaquinol 8 [cytosol_0] → H2O [cytosol_0] + 2 H+ [extracellular_0] + Menaquinone 8 [cytosol_0] | several | - | HMPREF0010_00942 or HMPREF0010_00404 or HMPREF0010_00172 or HMPREF0010_00175 or HMPREF0010_00943 or HMPREF0010_02906 or HMPREF0010_00403 or HMPREF0010_00173 or HMPREF0010_00174 or HMPREF0010_02907 | -
Nitrate reductase (Ubiquinol-8) | 2 H+ [cytosol_0] + Nitrate [cytosol_0] + Ubiquinol-8 [cytosol_0] → H2O [cytosol_0] + 2 H+ [extracellular_0] + Nitrite [cytosol_0] + Ubiquinone-8 [cytosol_0] | several | 1.7.99.4 | HMPREF0010_00317 | -
Dipeptide transport via ABC system (gly-met) | H2O [cytosol_0] + ATP [cytosol_0] + Gly-Met [extracellular_0] → ADP [cytosol_0] + Phosphate [cytosol_0] + H+ [cytosol_0] + Gly-Met [cytosol_0] | several | 3.6.3.23, 3.A.1.5.- | HMPREF0010_00771 or HMPREF0010_00770 or HMPREF0010_02965 or HMPREF0010_00767 | -
Uracil ion-coupled transport | H+ [extracellular_0] + Uracil [extracellular_0] ⇌ H+ [cytosol_0] + Uracil [cytosol_0] | several | 2.A.40.-.- | HMPREF0010_03383 or HMPREF0010_01049 or HMPREF0010_00862 | -
Timidine transport | H+ [extracellular_0] + Thymidine [extracellular_0] ⇌ H+ [cytosol_0] + Thymidine [cytosol_0] | several | - | - | -
Lead (Pb+2) ABC transporter | H2O [cytosol_0] + ATP [cytosol_0] + Pb [cytosol_0] → ADP [cytosol_0] + Phosphate [cytosol_0] + H+ [cytosol_0] + Pb [extracellular_0] | several | - | HMPREF0010_03635 | -
cobalt transport in/out via permease (no H+) | Co2+ [cytosol_0] ⇌ Co2+ [extracellular_0] | several | - | HMPREF0010_02609 or HMPREF0010_01877 | -
D-alanine transport in via proton symport | H+ [extracellular_0] + D-Alanine [extracellular_0] ⇌ H+ [cytosol_0] + D-Alanine [cytosol_0] | several | 2.A.3.1.- | ((HMPREF0010_02098 or HMPREF0010_033413 or HMPREF0010_033414 or HMPREF0010_02099) and Unknown115) or HMPREF0010_02098 or HMPREF0010_033413 or HMPREF0010_033414 or HMPREF0010_02099 | -
D-Alanine transport via diffusion (extracellular to periplasm) | D-Alanine [extracellular_0] ⇌ D-Alanine [cytosol_0] | several | - | - | -
transport of malonate [extraorganism-cytosol](secondary symport) | Malonate [extracellular_0] + Na+ [extracellular_0] ⇌ Malonate [cytosol_0] + Na+ [cytosol_0] | several | - | HMPREF0010_00947 and HMPREF0010_00948 | -
Gly-Phe ABC transporters | H2O [cytosol_0] + ATP [cytosol_0] + Gly-Phe [extracellular_0] → ADP [cytosol_0] + Phosphate [cytosol_0] + H+ [cytosol_0] + Gly-Phe [cytosol_0] | several | 3.A.1.5.- | HMPREF0010_00771 or HMPREF0010_00770 or HMPREF0010_02965 or HMPREF0010_00767 | -
Urea transport via facilitate diffusion | Urea [extracellular_0] ⇌ Urea [cytosol_0] | several | - | - | -
Cobalamin uptake in via ABC transport | H2O [cytosol_0] + ATP [cytosol_0] + Vitamin B12r [extracellular_0] → ADP [cytosol_0] + Phosphate [cytosol_0] + H+ [cytosol_0] + Vitamin B12r [cytosol_0] | several | 3.6.3.33 | Unknown124 and HMPREF0010_00546 and HMPREF0010_00545 | -
Dipeptide transport via ABC system (ala-thr) | H2O [cytosol_0] + ATP [cytosol_0] + ala-L-Thr-L [extracellular_0] → ADP [cytosol_0] + Phosphate [cytosol_0] + H+ [cytosol_0] + ala-L-Thr-L [cytosol_0] | several | 3.A.1.5.- | HMPREF0010_00771 or HMPREF0010_00770 or HMPREF0010_02965 or HMPREF0010_00767 | -
Tetradecanoate transport via proton symport | H+ [extracellular_0] + Myristic acid [extracellular_0] ⇌ H+ [cytosol_0] + Myristic acid [cytosol_0] | several | - | HMPREF0010_01196 | -
D-Methionine-ABC transport | H2O [cytosol_0] + ATP [cytosol_0] + D-Methionine [extracellular_0] → ADP [cytosol_0] + Phosphate [cytosol_0] + H+ [cytosol_0] + D-Methionine [cytosol_0] | several | 7.4.2.j | (HMPREF0010_00153 or HMPREF0010_00893 or HMPREF0010_00892 or HMPREF0010_03008) and (HMPREF0010_00895 or HMPREF0010_00151) and Unknown129 | -
Dipeptide transport via ABC system (gly-pro-L) | H2O [cytosol_0] + ATP [cytosol_0] + gly-pro-L [extracellular_0] → ADP [cytosol_0] + Phosphate [cytosol_0] + H+ [cytosol_0] + gly-pro-L [cytosol_0] | several | 3.A.1.5.- | HMPREF0010_00771 or HMPREF0010_00770 or HMPREF0010_02965 or HMPREF0010_00767 | -
allantoin transport in via proton symport | H+ [extracellular_0] + Allantoin [extracellular_0] ⇌ H+ [cytosol_0] + Allantoin [cytosol_0] | several | - | HMPREF0010_01049 or HMPREF0010_00862 | -
allantoin transport in via proton symport (periplasm) | H+ [periplasm_0] + Allantoin [periplasm_0] ⇌ H+ [cytosol_0] + Allantoin [cytosol_0] | several | - | HMPREF0010_00930 | -
4-aminobutyrate transport in via proton symport | H+ [extracellular_0] + GABA [extracellular_0] ⇌ H+ [cytosol_0] + GABA [cytosol_0] | several | - | HMPREF0010_036619 or HMPREF0010_00092 | -
L-Glutamate-ABC transport | H2O [cytosol_0] + ATP [cytosol_0] + L-Glutamate [extracellular_0] → ADP [cytosol_0] + Phosphate [cytosol_0] + L-Glutamate [cytosol_0] + H+ [cytosol_0] | several | 3.6.3.21 | HMPREF0010_00884 and HMPREF0010_00886 and HMPREF0010_00887 and HMPREF0010_00885 | -
hydrogenase (ubiquinone-8: 2 protons) | 2 H+ [cytosol_0] + H2 [cytosol_0] + Ubiquinone-8 [cytosol_0] → 2 H+ [extracellular_0] + Ubiquinol-8 [cytosol_0] | several | 1.18.99.1 | (HMPREF0010_00942 or HMPREF0010_00404) and Unknown130 and Unknown131 and Unknown132 and Unknown133 and Unknown134 and Unknown135 and Unknown136 and Unknown137 and Unknown138 | -
TYRt6 | H+ [extracellular_0] + L-Tyrosine [extracellular_0] ⇌ H+ [cytosol_0] + L-Tyrosine [cytosol_0] | several | 2.A.3.1.- | HMPREF0010_02255 or HMPREF0010_03424 or HMPREF0010_02856 | -
L-tyrosine reversible transport via proton symport (periplasm) | H+ [periplasm_0] + L-Tyrosine [periplasm_0] ⇌ H+ [cytosol_0] + L-Tyrosine [cytosol_0] | several | 2.A.3.1.- | HMPREF0010_00143 or HMPREF0010_03424 | -
Branched chain amino acid:H+ symporter (Leucine) | H+ [extracellular_0] + L-Leucine [extracellular_0] ⇌ H+ [cytosol_0] + L-Leucine [cytosol_0] | several | - | HMPREF0010_00387 | -
Fe3+-ABC transport | H2O [cytosol_0] + ATP [cytosol_0] + fe3 [extracellular_0] → ADP [cytosol_0] + Phosphate [cytosol_0] + H+ [cytosol_0] + fe3 [cytosol_0] | several | 3.6.3.30, 7.2.2.e | Unknown145 | -
H2Ot5 | H2O [cytosol_0] → H2O [extracellular_0] | several | - | Unknown149 | -
CO2 transport via diffusion | CO2 [extracellular_0] ⇌ CO2 [cytosol_0] | several | - | - | -
O2 transport via diffusion | O2 [extracellular_0] ⇌ O2 [cytosol_0] | several | - | - | -
EX_cofactors | CAV [cytosol_0] → CAV [extracellular_0] | several | - | - | -
Menaquinone transport | Menaquinone 7 [cytosol_0] ⇌ Menaquinone 7 [extracellular_0] | several | - | - | -
EX_cpd00049_c0 | Carboxylic acid [cytosol_0] ⇌ Carboxylic acid [extracellular_0] | several | - | - | -
EX_cpd02882_c0 | 4--1-D-Ribitylamino-5-aminouracil [cytosol_0] ⇌ 4--1-D-Ribitylamino-5-aminouracil [extracellular_0] | several | - | - | -
EX_cpd00215_c0 | Pyridoxal [cytosol_0] ⇌ Pyridoxal [extracellular_0] | several | - | - | -
EX_cpd00030 | Dihydrofolate [cytosol_0] ⇌ Dihydrofolate [extracellular_0] | several | - | - | -
EX_cpd00712 | 2-Dehydropantoate [cytosol_0] → 2-Dehydropantoate [extracellular_0] | several | - | - | -
EX_cpd00010 | CoA [cytosol_0] → CoA [extracellular_0] | several | - | - | -
EX_cpd02555 | Tetrahydropteroyltri-L-glutamate [cytosol_0] → Tetrahydropteroyltri-L-glutamate [extracellular_0] | several | - | - | -
EX_cpd00180 | Oxalate [cytosol_0] → Oxalate [extracellular_0] | several | - | - | -
EX_cpd02884 | FAICAR [cytosol_0] → FAICAR [extracellular_0] | several | - | - | -
2-Acyl-sn-glycero-3-phosphatidate (n-C12:0) transporter via facilitated diffusion (periplasm) | 2-dodecanoyl-sn-glycerol 3-phosphate [periplasm_0] → 2-dodecanoyl-sn-glycerol 3-phosphate [cytosol_0] | several | - | HMPREF0010_00208 | -
2-Acyl-sn-glycero-3-phosphatidate (n-C14:0) transporter via facilitated diffusion (periplasm) | 2-tetradecanoyl-sn-glycerol 3-phosphate [periplasm_0] → 2-tetradecanoyl-sn-glycerol 3-phosphate [cytosol_0] | several | - | HMPREF0010_00208 | -
2-Acyl-sn-glycero-3-phosphatidate (n-C14:1) transporter via facilitated diffusion (periplasm) | 2-tetradec-7-enoyl-sn-glycerol 3-phosphate [periplasm_0] → 2-tetradec-7-enoyl-sn-glycerol 3-phosphate [cytosol_0] | several | - | HMPREF0010_00208 | -
2-Acyl-sn-glycero-3-phosphatidate (n-C16:0) transporter via facilitated diffusion (periplasm) | 2-hexadecanoyl-sn-glycerol 3-phosphate [periplasm_0] → 2-hexadecanoyl-sn-glycerol 3-phosphate [cytosol_0] | several | - | HMPREF0010_00208 | -
2-Acyl-sn-glycero-3-phosphatidate (n-C16:1) transporter via facilitated diffusion (periplasm) | 2-hexadec-9-enoyl-sn-glycerol 3-phosphate [periplasm_0] → 2-hexadec-9-enoyl-sn-glycerol 3-phosphate [cytosol_0] | several | - | HMPREF0010_00208 | -
2-Acyl-sn-glycero-3-phosphatidate (n-C18:0) transporter via facilitated diffusion (periplasm) | 2-octadecanoyl-sn-glycerol 3-phosphate [periplasm_0] → 2-octadecanoyl-sn-glycerol 3-phosphate [cytosol_0] | several | - | HMPREF0010_00208 | -
2-Acyl-sn-glycero-3-phosphatidate (n-C18:1) transporter via facilitated diffusion (periplasm) | 2-octadec-11-enoyl-sn-glycerol 3-phosphate [periplasm_0] → 2-octadec-11-enoyl-sn-glycerol 3-phosphate [cytosol_0] | several | - | HMPREF0010_00208 | -
2-Acyl-sn-glycero-3-phosphoethanolamine (n-C12:0) transporter via facilitated diffusion (periplasm) | 2-Acyl-sn-glycero-3-phosphoethanolamine (n-C12:0) [periplasm_0] → 2-Acyl-sn-glycero-3-phosphoethanolamine dodecanoyl [cytosol_0] | several | - | HMPREF0010_00208 | -
2-Acyl-sn-glycero-3-phosphoethanolamine (n-C14:0) transporter via facilitated diffusion (periplasm) | 2-Acyl-sn-glycero-3-phosphoethanolamine (n-C14:0) [periplasm_0] → 2-Acyl-sn-glycero-3-phosphoethanolamine tetradecanoyl [cytosol_0] | several | - | HMPREF0010_00208 | -
2-Acyl-sn-glycero-3-phosphoethanolamine (n-C14:1) transporter via facilitated diffusion (periplasm) | 2-Acyl-sn-glycero-3-phosphoethanolamine (n-C14:1) [periplasm_0] → 2-Acyl-sn-glycero-3-phosphoethanolamine tetradec-7-enoyl [cytosol_0] | several | - | HMPREF0010_00208 | -
2-Acyl-sn-glycero-3-phosphoethanolamine (n-C16:0) transporter via facilitated diffusion (periplasm) | 2-Acyl-sn-glycero-3-phosphoethanolamine (n-C16:0) [periplasm_0] → 2-Acyl-sn-glycero-3-phosphoethanolamine (n-C16:0) [cytosol_0] | several | - | HMPREF0010_00208 | -
2-Acyl-sn-glycero-3-phosphoethanolamine (n-C16:1) transporter via facilitated diffusion (periplasm) | 2-Acyl-sn-glycero-3-phosphoethanolamine (n-C16:1) [periplasm_0] → 2-Acyl-sn-glycero-3-phosphoethanolamine hexadec-9-enoyl [cytosol_0] | several | - | HMPREF0010_00208 | -
2-Acyl-sn-glycero-3-phosphoethanolamine (n-C18:0) transporter via facilitated diffusion (periplasm) | 2-Acyl-sn-glycero-3-phosphoethanolamine (n-C18:0) [periplasm_0] → 2-Acyl-sn-glycero-3-phosphoethanolamine (n-C18:0) [cytosol_0] | several | - | HMPREF0010_00208 | -
2-Acyl-sn-glycero-3-phosphoethanolamine (n-C18:1) transporter via facilitated diffusion (periplasm) | 2-Acyl-sn-glycero-3-phosphoethanolamine (n-C18:1) [periplasm_0] → 2-Acyl-sn-glycero-3-phosphoethanolamine octadec-11-enoyl [cytosol_0] | several | - | HMPREF0010_00208 | -
2-Acyl-sn-glycero-3-phosphoglycerol (n-C12:0) transporter via facilitated diffusion (periplasm) | 2-Acyl-sn-glycero-3-phosphoglycerol (n-C12:0) [periplasm_0] → 2-Acyl-sn-glycero-3-phosphoglycerol dodecanoyl [cytosol_0] | several | - | HMPREF0010_00208 | -
2-Acyl-sn-glycero-3-phosphoglycerol (n-C14:0) transporter via facilitated diffusion (periplasm) | 2-Acyl-sn-glycero-3-phosphoglycerol (n-C14:0) [periplasm_0] → 2-Acyl-sn-glycero-3-phosphoglycerol tetradecanoyl [cytosol_0] | several | - | HMPREF0010_00208 | -
2-Acyl-sn-glycero-3-phosphoglycerol (n-C14:1) transporter via facilitated diffusion (periplasm) | 2-Acyl-sn-glycero-3-phosphoglycerol (n-C14:1) [periplasm_0] → 2-Acyl-sn-glycero-3-phosphoglycerol tetradec-7-enoyl [cytosol_0] | several | - | HMPREF0010_00208 | -
2-Acyl-sn-glycero-3-phosphoglycerol (n-C16:0) transporter via facilitated diffusion (periplasm) | 2-Acyl-sn-glycero-3-phosphoglycerol (n-C16:0) [periplasm_0] → 2-Acyl-sn-glycero-3-phosphoglycerol hexadecanoyl [cytosol_0] | several | - | HMPREF0010_00208 | -
2-Acyl-sn-glycero-3-phosphoglycerol (n-C16:1) transporter via facilitated diffusion (periplasm) | 2-Acyl-sn-glycero-3-phosphoglycerol (n-C16:1) [periplasm_0] → 2-Acyl-sn-glycero-3-phosphoglycerol hexadec-9-enoyl [cytosol_0] | several | - | HMPREF0010_00208 | -
2-Acyl-sn-glycero-3-phosphoglycerol (n-C18:0) transporter via facilitated diffusion (periplasm) | 2-Acyl-sn-glycero-3-phosphoglycerol (n-C18:0) [periplasm_0] → 2-Acyl-sn-glycero-3-phosphoglycerol octadecanoyl [cytosol_0] | several | - | HMPREF0010_00208 | -
2-Acyl-sn-glycero-3-phosphoglycerol (n-C18:1) transporter via facilitated diffusion (periplasm) | 2-Acyl-sn-glycero-3-phosphoglycerol (n-C18:1) [periplasm_0] → 2-Acyl-sn-glycero-3-phosphoglycerol octadec-11-enoyl [cytosol_0] | several | - | HMPREF0010_00208 | -
O-Acetyl-L-serine export via facilitated transport | O-Acetyl-L-serine [cytosol_0] → O-Acetyl-L-serine [periplasm_0] | several | - | HMPREF0010_02671 | -
Na+/Acetate symport (periplasm) | Acetate [periplasm_0] + Na+ [periplasm_0] → Acetate [cytosol_0] + Na+ [cytosol_0] | several | - | HMPREF0010_03534 | -
Acetate transport via diffusion (extracellular to periplasm) | Acetate [extracellular_0] ⇌ Acetate [cytosol_0] | several | - | - | -
GlcNAc-anhMurNAc tripeptide transport in via proton symport (periplasm) | H+ [periplasm_0] + N-Acetyl-D-glucosamine(anhydrous)N-Acetylmuramyl-tripeptide [periplasm_0] → H+ [cytosol_0] + N-Acetyl-D-glucosamine(anhydrous)N-Acetylmuramyl-tripeptide [cytosol_0] | several | - | HMPREF0010_02275 | -
GlcNAc-anhMurNAc tetrapeptide transport in via proton symport (periplasm) | H+ [periplasm_0] + N-Acetyl-D-glucosamine(anhydrous)N-Acetylmuramyl-tetrapeptide [periplasm_0] → H+ [cytosol_0] + N-Acetyl-D-glucosamine(anhydrous)N-Acetylmuramyl-tetrapeptide [cytosol_0] | several | - | HMPREF0010_02275 | -
GlcNAc-anhMurNAc transport in via proton symport (periplasm) | H+ [periplasm_0] + N-Acetyl-D-glucosamine(anhydrous)N-Acetylmuramic acid [periplasm_0] → H+ [cytosol_0] + N-Acetyl-D-glucosamine(anhydrous)N-Acetylmuramic acid [cytosol_0] | several | - | HMPREF0010_02275 | -
core oligosaccharide lipid A transport via ABC system (periplasm) | H2O [cytosol_0] + ATP [cytosol_0] + core oligosaccharide lipid A [cytosol_0] → ADP [cytosol_0] + Phosphate [cytosol_0] + H+ [cytosol_0] + core oligosaccharide lipid A [periplasm_0] | several | - | HMPREF0010_00803 | -
L-cysteine export via facilitated transport | L-Cysteine [cytosol_0] → L-Cysteine [periplasm_0] | several | - | HMPREF0010_00101 or HMPREF0010_02671 | -
DsbA protein reoxidation reaction (aerobic) | 2 H+ [cytosol_0] + periplasmic protein disulfide isomerase I (reduced) [periplasm_0] + Ubiquinone-8 [cytosol_0] → periplasmic protein disulfide isomerase I (oxidized) [periplasm_0] + Ubiquinol-8 [cytosol_0] | several | - | HMPREF0010_03351 and HMPREF0010_03467 | -
enterochelin transport (secretion) | H+ [periplasm_0] + Enterobactin [cytosol_0] → H+ [cytosol_0] + Enterobactin [periplasm_0] | several | - | HMPREF0010_01659 | -

Subsystem: Transport reactions